# Vulvar cancer
KEGG disease H00029
Category: Cancer

Vulvar cancer is a relatively uncommon malignancy, occurring at a rate of 2.2 per 100,000 women per year. Squamous cell carcinoma (SCC) is the most common type of vulvar cancer and is observed in 80% to 90% of cases. There are at least two quite different types of SCC of the vulva. The less common, accounting for about one-third of cases, occurs in relatively young women, is usually preceded by the undifferentiated form of vulvar squamous intraepithelial neoplasia (VIN) and is associated with high-risk human papillomavirus (HPV) infection; the more frequent form develops in elderly patients, is not commonly associated with undifferentiated VIN but is frequently associated with differentiated VIN, lichen sclerosus or squamous hyperplasia, and is generally not linked to HPV infection. Relatively little is known about molecular changes in the genesis of vulvar cancer. Some studies suggest that early p53 mutation may be a defining step only in HPV-negative tumors. A rather small study suggests that mutation in phosphatase and tensin homologue (PTEN) is an early change in a substantial subset of vulvar carcinomas.

Genes:
  PTEN (mutation) (phosphatase and tensin homolog)
  p53 (mutation) (tumor protein p53)

Pathogens:
  Human papillomavirus type 16
  Human papillomavirus type 18

Pathways:
  Human papillomavirus infection (hsa05165)

Drugs:
  Imiquimod
  Recombinant adsorbed quadrivalent human papillomavirus virus-like particle vaccine
  Human papillomavirus 9-valent vaccine, recombinant

Classification:
  Human diseases in ICD-11 classification > 02 Neoplasms > Malignant neoplasms, except primary neoplasms of lymphoid, haematopoietic, central nervous system or related tissues > Malignant neoplasms, stated or presumed to be primary, of specified sites, except of lymphoid, haematopoietic, central nervous system or related tissues > Malignant neoplasms of female genital organs > 2C70  Malignant neoplasms of vulva

Cross-references:
  ICD-11: 2C70
  MeSH: D014846

References:
  Fox H and Wells M. Recent advances in the pathology of the vulva. Histopathology 42:209-16 (2003) PMID:12605639 [description, gene, carcinogen, tumor type]
  Lanneau GS et al. Vulvar cancer in young women: demographic features and outcome evaluation. Am J Obstet Gynecol 200:645.e1-5 (2009) PMID:19286150 [description, carcinogen]
  Holway AH et al. Somatic mutation of PTEN in vulvar cancer. Clin Cancer Res 6:3228-35 (2000) PMID:10955808 [gene, tumor type]
  Brooks LA et al. Preferential retention of codon 72 arginine p53 in squamous cell carcinomas of the vulva occurs in cancers positive and negative for human papillomavirus. Cancer Res 60:6875-7 (2000) PMID:11156383 [gene, tumor type]
  Marjoniemi VM. Immunohistochemistry in gynaecological pathology: a review. Pathology 36:109-19 (2004) PMID:15203746 [marker, tumor type]
  Severson J et al. Human papillomavirus infections: epidemiology, pathogenesis, and therapy. J Cutan Med Surg 5:43-60 (2001) PMID:11281434 [carcinogen]
  Daling JR et al. Cigarette smoking and the risk of anogenital cancer. Am J Epidemiol 135:180-9 (1992) PMID:1311142
  Patel P et al. Azathioprine induced hodgkin lymphoma: a case report and review of literature. Am J Clin Oncol 28:427-8 (2005) PMID:16062089 [carcinogen]
  Nucci MR et al. Biomarkers in diagnostic obstetric and gynecologic pathology: a review. Adv Anat Pathol 10:55-68 (2003) PMID:12605088 [marker]
